Pathway figure: New Look on an Old Issue: Comprehensive Review of Neurotransmitter Studies in Cerebrospinal Fluid of Patients with Schizophrenia and Antipsychotic Effect on Monoamine’s Metabolism
Paper: A New Look on an Old Issue: Comprehensive Review of Neurotransmitter Studies in Cerebrospinal Fluid of Patients with Schizophrenia and Antipsychotic Effect on Monoamine’s Metabolism. Matthieu Gasnier, et al. Clin Psychopharmacol Neurosci. 2021 Aug 31;19(3):395-410. PMC8316661, F1

Caption: Overview of monoamine’s metabolism. Tyrosin and Tryptophan are metabolized into the three monoamines (dopamine, noradrenalin,and serotonin). Tetrahydrobiopterin and Tetrahydrofolate are cofactors of the synthesis of L-DOPA and 5-OH tryptophan, which are the precursors of Dopamine and serotonin, respectively. Dopamine is catabolized into Homovanillic acid, or metabolized into noradrenalin which is transformed into 3-Methoxy-4-hydroxyphenylglycol. Serotonin is catabolized into 5-hydroxyindolamine acetic acid Inflammatory processes influence monoamine’s metabolism by stimulating neopterin. IL-1B inhibits BH4, while IDO inhibits tryptophan hydroxylase and stimulates the kynurenin pathway. (1) Tyrosine Hydroxylase; (2) Tryptophan Hydroxylase; (3) Catecholamine-O-Methyl Transferase (COMT) and Monoamine Oxydase (MAO); (4) 6-Pyruvotetrahydropterin Synthase (PTPS) and Sepiapterin Reductase (SR); (5) Aldehyde Deshydrogenase and MAO; (6) Methionine Synthase; (7) Methyltetrahydrofolate Reductase (MTHFR). NH2TP, dihydroneopterin triphosphate; BH2, Dihydrobiopterin; BH4, Tetrahydrobiopterin; TRP, Tryptophan; DOPA, Dopamin; NA, Noradrenaline; 5-HT, serotonin; MHPG, 3-Methoxy-4-hydroxyphenylglycol; HVA, Homovanillic acid; 5-HIAA, 5-hydroxyindolamine acetic acid. aCan be measured in CSF.
